A drug

Properties
  Formula: C38H52N6O7
  Exact mass: 704.3897
  Mol weight: 704.85

Efficacy
  Antiviral, HIV protease inhibitor

Targets
  HIV protease

Pathways of the targets
  Viral genome structure (ko03230)
  Viral life cycle - HIV-1 (ko03250)

Interactions
  CYP inhibition: CYP3A4
  Enzyme inhibition: UGT1A1

Class
  Antiviral
  DG03107  Anti-HIV agent
  DG01647  HIV protease inhibitor
  Metabolizing enzyme inhibitor
  DG02852  CYP3A/CYP3A4 inhibitor
  DG01522  CYP3A4 inhibitor
  DG02887  UGT1A1 inhibitor

Name of this drug: Atazanavir (INN)
KEGG drug D07471
Also called: Reyataz (TN)

Classification
  Anatomical Therapeutic Chemical (ATC) classification > J ANTIINFECTIVES FOR SYSTEMIC USE > J05 ANTIVIRALS FOR SYSTEMIC USE > J05A DIRECT ACTING ANTIVIRALS > J05AE Protease inhibitors > J05AE08 Atazanavir
  Drug groups > Antiviral > DG03107  Anti-HIV agent > DG01647  HIV protease inhibitor > DG00657  Atazanavir
  Drug groups > Metabolizing enzyme inhibitor > DG02852  CYP3A/CYP3A4 inhibitor > DG01522  CYP3A4 inhibitor > DG00657  Atazanavir
  Drug groups > Metabolizing enzyme inhibitor > DG02887  UGT1A1 inhibitor > DG00657  Atazanavir
  Antimicrobials > Antivirals > Polyprotein cleavage inhibitor > HIV protease inhibitor
  New drug approvals in Europe [br08329.html] > European public assessment reports (EPAR) authorised medicine
  Drug metabolizing enzymes and transporters [br08309.html] > Drug metabolizing enzymes

Comment
  ATC code: J05AE08
  Chemical structure group: DG00657
  Product (DG00657): D01276<US>
  Product (mixture): D10753<US>

Cross-references
  CAS: 198904-31-3
  PubChem: 51091799
  ChEBI: 37924
  PDB-CCD: DR7[PDBj]
  LigandBox: D07471
  J-GLOBAL: J1.006.724C
